# IHF regulon (part 1 of 2)

Organism: Escherichia coli K-12 MG1655
Source: RegulonDB 14.5
Regulator type: transcription factor
Targets: 222 genes (137 activated, 62 repressed, 22 both)
Site symmetry: inverted-repeat
Sequences: binding site in capitals, flanks in lower case

IHF, "Integration host factor," is a global regulatory protein that helps to maintain DNA architecture. It binds and bends DNA at specific sites. IHF plays a role in DNA supercoiling and DNA duplex destabilization and affects processes such as DNA replication, recombination, and the expression of many genes IHF is highly abundant in the cell. Its total intracellular concentration varies with growth rate and is higher in exponential phase, with 6,000 dimers per cell, than in stationary phase (3,000 dimers per cell) [] IHF acts mostly as an accessory factor, stabilizing a correct nucleoprotein complex. For example, IHF was originally found to be required for the site-specific recombination of phage λ with the chromosome [] For this, IHF stabilizes the bending of the DNA to facilitate binding of the bivalent integrase molecules [] There are two distinct DNA-bending steps during site recognition by IHF.

Regulated transcription units and genes:
- glmY (promoter glmYp1, sigma54): glmY, small regulatory RNA GlmY
    activator, site gcgacacttaACTCATTGATTTTaatattatct at -169.0 from the transcription start; confirmed evidence (a person inferred or reviewed a computer inference of sequence function based on similarity to a consensus sequence.; binding of purified proteins; site mutation; gene expression analysis). PMID 19843219, 20965974
    activator, site agcaacgtatAATCAGTACGTTAccaaactatt at -52.0 from the transcription start; strong evidence (a person inferred or reviewed a computer inference of sequence function based on similarity to a consensus sequence.; binding of purified proteins; gene expression analysis). PMID 20965974
- csgDEFG (promoter csgDp1, sigma70): csgD, DNA-binding transcriptional dual regulator CsgD; csgE, curli assembly component CsgE; csgF, curli assembly component CsgF; csgG, curli secretion channel
    activator, site aatattttttATATGCATTATTAGTAAGTTATCACCATTTgtatgatttt at -173.5 from the transcription start; strong evidence (binding of purified proteins; gene expression analysis). PMID 20466769, 29196655
    activator, site atttctaaacTTAATAAAACCTTAAGGTTAACATTTTAATATAACGAGTTACATTTAGTTACATGTTTAAcacttgattt at -66.5 from the transcription start; strong evidence (binding of purified proteins; gene expression analysis). PMID 20466769
- proVWX (promoter proVp3, sigma70): proV, glycine betaine ABC transporter ATP binding subunit ProV; proW, glycine betaine ABC transporter membrane subunit ProW; proX, glycine betaine ABC transporter periplasmic binding protein ProX
    activator, site ttgcctcagaTTCTCAGTATGTTAgggtagaaaa at -18.5 from the transcription start; strong evidence (binding of purified proteins; gene expression analysis). PMID 25673659
    activator, site gttcaaatatATCGAACAAGGACTTtcaaaagaac at 140.0 from the transcription start; strong evidence (binding of purified proteins; gene expression analysis). PMID 25673659
- rpoE-rseABC (promoter rpoEp1b, sigma70): rseD, rpoE leader peptide; rpoE, RNA polymerase sigma factor RpoE; rseA, anti-sigma-E factor RseA; rseB, anti-sigma factor stabilizing protein RseB; rseC, regulatory protein RseC
    repressor, site cgctaccgatAATCAACACGTCacatgaatgt at -59.5 from the transcription start; weak evidence (a person inferred or reviewed a computer inference of sequence function based on similarity to a consensus sequence.; inferred by curator; gene expression analysis). PMID 27629414, 29196655
- csrB (promoter csrBp, sigma70): csrB, small regulatory RNA CsrB
    activator, site tttcatttaaAATCAAAATGTTGattgttaatt at -99.0 from the transcription start; weak evidence (automated inference based on similarity to consensus sequences; gene expression analysis). PMID 26673755
- fliAZY (promoter fliAp1, sigma70): fliA, RNA polymerase sigma factor FliA; fliZ, DNA-binding transcriptional regulator FliZ; tcyJ, cystine ABC transporter periplasmic binding protein
    repressor, site acaagttgaaTTGCAATTTATTGAATttgcacattt at -202.5 from the transcription start; strong evidence (inferred by a human based on computational evidence; site mutation; gene expression analysis). PMID 29196655
    repressor, site tttattgaatTTGCACATTTTTGTAGgccggataag at -186.5 from the transcription start; strong evidence (inferred by a human based on computational evidence; site mutation; gene expression analysis). PMID 29196655
- micF (promoter micFp2, sigma38): micF, small regulatory RNA MicF
    repressor, site tcaaggttaaAATCAATAACTTAttcttaagta at -72.0 from the transcription start; confirmed evidence (binding of purified proteins; a person inferred or reviewed a computer inference of sequence function based on similarity to a consensus sequence.; binding of cellular extracts; gene expression analysis). PMID 2203749
- gltBDF (promoter gltBp2, sigma38): gltB, glutamate synthase subunit GltB; gltD, glutamate synthase subunit GltD; gltF, periplasmic protein GltF
    activator, site tccattttaaTTTCAGTCATTTAataaagaatt at -89.0 from the transcription start; strong evidence (binding of purified proteins; gene expression analysis). PMID 11395454, 17233899
    activator, site ttttaatttcAGTCATTTAATAAagaattttgc at -85.0 from the transcription start; strong evidence (binding of purified proteins; gene expression analysis). PMID 11395454, 17233899
- dps (promoter dpsp2, sigma38): dps, DNA protection during starvation protein
    activator, site tatatctaacTCATTGAATCTTTattagttttg at -98.5 from the transcription start; weak evidence (a person inferred or reviewed a computer inference of sequence function based on similarity to a consensus sequence.). PMID 7984106
- pstSCA (promoter pstSp2, sigma38): pstS, phosphate ABC transporter periplasmic binding protein; pstC, phosphate ABC transporter membrane subunit PstC; pstA, phosphate ABC transporter membrane subunit PstA
    activator, site gtagccaacaAACAATGCTTTATgaatcctccc at 16.5 from the transcription start; strong evidence (binding of purified proteins; gene expression analysis). PMID 15347756, 16404567, 9871104
- ompF (promoter ompFp2, sigma38): ompF, outer membrane porin F
    repressor, site ttctttttgaAACCAAATCTTTAtctttgtagc at -62.0 from the transcription start; weak evidence (a person inferred or reviewed a computer inference of sequence function based on similarity to a consensus sequence.; binding of cellular extracts). PMID 1736095
    repressor, site aatataaggaAATCATATAAATAgattaaaatt at -176.0 from the transcription start; weak evidence (a person inferred or reviewed a computer inference of sequence function based on similarity to a consensus sequence.; binding of cellular extracts). PMID 1736095
    activator, site cggtgttcacAAAGTTCCTTAAAttttactttt at -108.0 from the transcription start; weak evidence (a person inferred or reviewed a computer inference of sequence function based on similarity to a consensus sequence.; binding of cellular extracts). PMID 1736095
- osmY (promoter osmYp2, sigma38): osmY, osmotically inducible protein Y
    repressor, site ttgtgatctaTATTTAACAAAGTgatgacattt at -5.0 from the transcription start; weak evidence (binding of cellular extracts; gene expression analysis). PMID 8253679
    repressor, site tcaatttcccTTCCTTATTAGCCgcttacggaa at -96.5 from the transcription start; confirmed evidence (chip-pcr evidence used in manual assertion; a person inferred or reviewed a computer inference of sequence function based on similarity to a consensus sequence.; binding of purified proteins; gene expression analysis). PMID 10856246, 8253679, 34475859
- acs-yjcHG (promoter acsp, sigma38): acs, acetyl-CoA synthetase (AMP-forming); yjcH, DUF485 domain-containing inner membrane protein YjcH; actP, acetate/glycolate:cation symporter
    repressor, site ctttaatcaaTTGTAAGTGCATGtaaaatacca at -225.0 from the transcription start; strong evidence (binding of purified proteins; gene expression analysis). PMID 11929525, 14651625, 15978080
    repressor, site tgcataactgCATGTTCCTCAAAgaattaatca at -153.0 from the transcription start; confirmed evidence (automated inference based on similarity to consensus sequences; binding of purified proteins; site mutation; gene expression analysis). PMID 14651625, 17630973, 16936015
    repressor, site tcagtatcttCCTCTTTTTCAACagcatgcata at -180.0 from the transcription start; strong evidence (automated inference based on similarity to consensus sequences; binding of purified proteins; gene expression analysis). PMID 14651625
- csgDEFG (promoter csgDp3, sigma38): csgD, DNA-binding transcriptional dual regulator CsgD; csgE, curli assembly component CsgE; csgF, curli assembly component CsgF; csgG, curli secretion channel
    activator, site atttctaaacTTAATAAAACCTTAAGGTTAACATTTTAATATAACGAGTTACATTTAGTTACATGTTTAAcacttgattt at -66.5 from the transcription start; strong evidence (binding of purified proteins; gene expression analysis). PMID 20466769
    activator, site aatattttttATATGCATTATTAGTAAGTTATCACCATTTgtatgatttt at -173.5 from the transcription start; strong evidence (binding of purified proteins; gene expression analysis). PMID 20466769, 29196655
- patA (promoter patAp2, sigma54): patA, putrescine aminotransferase
    effect not stated, site tttaaacacaAATCTAATTCCTTgatttaaaat at -256.0 from the transcription start; weak evidence (automated inference based on similarity to consensus sequences). PMID 12617754
- ihfB (promoter ihfBp2, sigma38): ihfB, integration host factor subunit β
    repressor, site ttcgtcctgtAATCAAGCACTAAgggcggctac at -2.0 from the transcription start; strong evidence (binding of purified proteins; gene expression analysis). PMID 7715442, 9924977
    repressor, site taaaggcgagTAATTCTCTGACTcttcgggatt at -77.0 from the transcription start; strong evidence (binding of purified proteins; gene expression analysis). PMID 7715442, 9924977
    repressor, site aaagatgcaaTCGCAACTGTTAAcaaacaggaa at -157.0 from the transcription start; strong evidence (binding of purified proteins; gene expression analysis). PMID 7715442, 9924977
    repressor, site aaaaccgcgcAATCAGCCTGTCTgttcgtgcga at -207.0 from the transcription start; strong evidence (binding of purified proteins; gene expression analysis). PMID 7715442, 9924977
    repressor, site cgtgcttctgAAGCATCCCGTGAccgcgttgaa at -304.0 from the transcription start; strong evidence (binding of purified proteins; gene expression analysis). PMID 7715442, 9924977
    repressor, site cgttgaaggtTACCTGCGTGCTTctgaagcatc at -320.0 from the transcription start; strong evidence (binding of purified proteins; gene expression analysis). PMID 7715442, 9924977
- osmE (promoter osmEp2, sigma38): osmE, osmotically-inducible lipoprotein OsmE
    repressor, site caggcttatcTAACACGCTGATAaacaagagga at 4.5 from the transcription start; weak evidence (a person inferred or reviewed a computer inference of sequence function based on similarity to a consensus sequence.; gene expression analysis). PMID 7565114
- icd: icd, isocitrate dehydrogenase
    repressor; weak evidence (gene expression analysis). PMID 34982597
- cycA: cycA, D-serine/alanine/glycine:H+symporter
    activator, site tgacactcacTTTAAACATAAAATTAACATTAGATCTAAATCTTAGTATTCATCCCGCgtattgttac at -131.5 from the first gene; weak evidence (inferred by computational analysis; gene expression analysis). PMID 35336222
- yjbE (promoter yjbEp1, sigma70): yjbE, uncharacterized protein YjbE
    activator, site tgtttttattTTAAGTTTATGATttttattgtt at -133.0 from the transcription start; strong evidence (a person inferred or reviewed a computer inference of sequence function based on similarity to a consensus sequence.; binding of purified proteins). PMID 9837718
- narGHJI (promoter narGp, sigma70): narG, nitrate reductase A subunit α; narH, nitrate reductase A subunit β; narJ, nitrate reductase 1 molybdenum cofactor assembly chaperone; narI, nitrate reductase A subunit γ
    activator, site aaacgtcttaATTTACAGTCTGTtatgtggtgg at -125.0 from the transcription start; confirmed evidence (a person inferred or reviewed a computer inference of sequence function based on similarity to a consensus sequence.; binding of cellular extracts; binding of purified proteins; gene expression analysis). PMID 1528882, 8419352, 8682807
- narK (promoter narKp1, sigma70): narK, nitrate:nitrite antiporter NarK; narS, putative small regulatory RNA NarS
    activator, site ttttacagcaCCGTGAAAAATCTcataattttt at -130.0 from the transcription start; strong evidence (binding of purified proteins; gene expression analysis). PMID 1429433, 8057356
- nirBDC-cysG (promoter nirBp, sigma70): nirB, nitrite reductase (NADH) large subunit; nirD, nitrite reductase (NADH) small subunit; nirC, nitrite transporter NirC; cysG, siroheme synthase
    activator, site catgaaatatCAGACAATTCCGTgacttaagaa at -115.0 from the transcription start; strong evidence (a person inferred or reviewed a computer inference of sequence function based on similarity to a consensus sequence.; binding of purified proteins; gene expression analysis). PMID 15225315, 18757534
    repressor, site taagaaaattTATACAAATCAGCaatataccca at -88.0 from the transcription start; strong evidence (binding of cellular extracts; binding of purified proteins; gene expression analysis). PMID 10972841, 15225315, 18757534
- ompC (promoter ompCp1, sigma70): ompC, outer membrane porin C
    repressor, site tacttaagaaTAAGTTATTGATTttaaccttga at -182.0 from the transcription start; confirmed evidence (binding of purified proteins; a person inferred or reviewed a computer inference of sequence function based on similarity to a consensus sequence.; binding of cellular extracts; gene expression analysis). PMID 2203749
- ompF (promoter ompFp, sigma70): ompF, outer membrane porin F
    activator, site cggtgttcacAAAGTTCCTTAAAttttactttt at -108.0 from the transcription start; weak evidence (a person inferred or reviewed a computer inference of sequence function based on similarity to a consensus sequence.; binding of cellular extracts). PMID 1736095
    repressor, site aatataaggaAATCATATAAATAgattaaaatt at -176.0 from the transcription start; weak evidence (a person inferred or reviewed a computer inference of sequence function based on similarity to a consensus sequence.; binding of cellular extracts). PMID 1736095
    repressor, site ttctttttgaAACCAAATCTTTAtctttgtagc at -62.0 from the transcription start; weak evidence (a person inferred or reviewed a computer inference of sequence function based on similarity to a consensus sequence.; binding of cellular extracts). PMID 1736095
- dusB-fis (promoter dusBp, sigma70): dusB, tRNA-dihydrouridine synthase B; fis, DNA-binding transcriptional dual regulator Fis
    activator, site tttctaatatGATGATTTTTATGagtaattatc at -114.0 from the transcription start; confirmed evidence (a person inferred or reviewed a computer inference of sequence function based on similarity to a consensus sequence.; binding of purified proteins; site mutation; gene expression analysis). PMID 11847119, 9335285
- fnr (promoter fnrp, sigma70): fnr, DNA-binding transcriptional dual regulator FNR
    activator, site ccttaacaacTTAAGGGTTTTCAAatagatagac at -104.0 from the transcription start; confirmed evidence (binding of purified proteins; site mutation; gene expression analysis). PMID 17293415
- glpTQ (promoter glpTQp, sigma70): glpT, sn-glycerol 3-phosphate:phosphate antiporter; glpQ, glycerophosphoryl diester phosphodiesterase GlpQ
    repressor, site ggctatgcggCTTACTATTTGGTtcgtaagaac at 202.0 from the transcription start; strong evidence (a person inferred or reviewed a computer inference of sequence function based on similarity to a consensus sequence.; binding of purified proteins; gene expression analysis). PMID 9179845
    repressor, site ttctctcactGAATCAGGCTGTTaatcataaat at 35.0 from the transcription start; strong evidence (a person inferred or reviewed a computer inference of sequence function based on similarity to a consensus sequence.; binding of purified proteins; gene expression analysis). PMID 9179845
- aceBAK (promoter aceBp, sigma70): aceB, malate synthase A; aceA, isocitrate lyase; aceK, isocitrate dehydrogenase kinase/phosphatase
    activator, site ttcatattgtTATCAACAAGTTAtcaagtattt at -72.0 from the transcription start; strong evidence (binding of purified proteins; gene expression analysis). PMID 34982597, 8626344
    activator, site tcgttaagcgATTCAGCACCTTAcctcaggcac at -159.0 from the transcription start; strong evidence (binding of purified proteins; gene expression analysis). PMID 34982597, 8626344
- ihfA (promoter ihfAp4, sigma38): ihfA, integration host factor subunit α
    repressor, site gcggatatttTATCCGAATGTAAgaaagttggc at -47.0 from the transcription start; strong evidence (a person inferred or reviewed a computer inference of sequence function based on similarity to a consensus sequence.; binding of purified proteins). PMID 7715442, 9924977
    repressor, site agttggcgtaAATCAGGTAGTTGgcgtaaactt at -21.0 from the transcription start; strong evidence (a person inferred or reviewed a computer inference of sequence function based on similarity to a consensus sequence.; binding of purified proteins). PMID 7715442, 9924977
    repressor, site agagcctcgcCATAAGCCTGATCctgcaagata at 54.0 from the transcription start; strong evidence (a person inferred or reviewed a computer inference of sequence function based on similarity to a consensus sequence.; binding of purified proteins). PMID 7715442, 9924977
- ihfB (promoter ihfBp, sigma70): ihfB, integration host factor subunit β
    repressor, site cgttgaaggtTACCTGCGTGCTTctgaagcatc at -320.0 from the transcription start; strong evidence (binding of purified proteins; gene expression analysis). PMID 7715442, 9924977
    repressor, site cgtgcttctgAAGCATCCCGTGAccgcgttgaa at -304.0 from the transcription start; strong evidence (binding of purified proteins; gene expression analysis). PMID 7715442, 9924977
    repressor, site aaaaccgcgcAATCAGCCTGTCTgttcgtgcga at -207.0 from the transcription start; strong evidence (binding of purified proteins; gene expression analysis). PMID 7715442, 9924977
    repressor, site aaagatgcaaTCGCAACTGTTAAcaaacaggaa at -157.0 from the transcription start; strong evidence (binding of purified proteins; gene expression analysis). PMID 7715442, 9924977
    repressor, site taaaggcgagTAATTCTCTGACTcttcgggatt at -77.0 from the transcription start; strong evidence (binding of purified proteins; gene expression analysis). PMID 7715442, 9924977
    repressor, site ttcgtcctgtAATCAAGCACTAAgggcggctac at -2.0 from the transcription start; strong evidence (binding of purified proteins; gene expression analysis). PMID 7715442, 9924977
- yiaKLMNO-lyx-sgbHUE (promoter yiaKp1, sigma70): yiaK, 2,3-diketo-L-gulonate reductase; yiaL, DUF386 domain-containing protein YiaL; yiaM, 2,3-diketo-L-gulonate:Na+ symporter - membrane subunit; yiaN, 2,3-diketo-L-gulonate:Na+ symporter - membrane subunit; yiaO, 2,3-diketo-L-gulonate:Na+ symporter - periplasmic binding protein; lyxK, L-xylulose kinase; sgbH, 3-keto-L-gulonate-6-phosphate decarboxylase SgbH; sgbU, putative L-xylulose 5-phosphate 3-epimerase; sgbE, L-ribulose-5-phosphate 4-epimerase SgbE
    activator, site tttatgtcttTTGAAATTCATCAatcagattgc at -49.5 from the transcription start; confirmed evidence (a person inferred or reviewed a computer inference of sequence function based on similarity to a consensus sequence.; binding of purified proteins; site mutation; gene expression analysis). PMID 10913096
- ilvL (promoter ilvLp2, sigma70): ilvL, ilvXGMEDA operon leader peptide
    activator, site tatttttaaaAAACAACAATTTAtattgaaatt at -89.0 from the transcription start; confirmed evidence (binding of purified proteins; site mutation; gene expression analysis). PMID 3145340, 1569580, 1703160, 8577735, 8702758
    activator, site aaaggcttagAGATCAAGCCTTAacgaactaag at 138.0 from the transcription start; confirmed evidence (binding of purified proteins; chip-pcr evidence used in manual assertion; a person inferred or reviewed a computer inference of sequence function based on similarity to a consensus sequence.; gene expression analysis). PMID 3145340, 1703160, 8702758, 34475859
- ilvL (promoter ilvLp1, sigma70): ilvL, ilvXGMEDA operon leader peptide
    repressor, site tatttttaaaAAACAACAATTTAtattgaaatt at -17.0 from the transcription start; confirmed evidence (binding of purified proteins; site mutation; gene expression analysis). PMID 3145340
    repressor, site aaaggcttagAGATCAAGCCTTAacgaactaag at 210.0 from the transcription start; confirmed evidence (binding of purified proteins; chip-pcr evidence used in manual assertion; a person inferred or reviewed a computer inference of sequence function based on similarity to a consensus sequence.; gene expression analysis). PMID 3145340, 34475859
- plaR (promoter plaRp, sigma70): plaR, DNA-binding transcriptional repressor PlaR
    repressor, site aatctgattgATGAATTTCAAAAgacataaaaa at -4.0 from the transcription start; strong evidence (a person inferred or reviewed a computer inference of sequence function based on similarity to a consensus sequence.; binding of purified proteins). PMID 10913096
- nmpC (promoter nmpCp): nmpC, DLP12 prophage; putative outer membrane porin NmpC
    repressor, site ataaattggcTAATAGATTTATTtttattcagc at -144.0 from the transcription start; strong evidence (a person inferred or reviewed a computer inference of sequence function based on similarity to a consensus sequence.; site mutation). PMID 8057841
- paaABCDEFGHIJK (promoter paaAp, sigma70): paaA, phenylacetyl-CoA 1,2-epoxidase, monooxygenase subunit; paaB, phenylacetyl-CoA 1,2-epoxidase subunit B; paaC, phenylacetyl-CoA 1,2-epoxidase, structural subunit; paaD, phenylacetate degradation protein; paaE, phenylacetyl-CoA 1,2-epoxidase, reductase subunit; paaF, putative 2,3-dehydroadipyl-CoA hydratase; paaG, putative ring 1,2-epoxyphenylacetyl-CoA isomerase (oxepin-CoA forming); paaH, 3-hydroxyadipyl-CoA dehydrogenase; paaI, phenylacetyl-CoA thioesterase; paaJ, β-ketoadipyl-CoA thiolase; paaK, phenylacetate-CoA ligase
    activator, site gcgatctgtaTAGCAACTGCGGAaaacattaat at -115.0 from the transcription start; confirmed evidence (a person inferred or reviewed a computer inference of sequence function based on similarity to a consensus sequence.; binding of purified proteins; site mutation; gene expression analysis). PMID 10766858
- paaZ (promoter paaZp): paaZ, fused 3-oxo-5,6-dehydrosuberyl-CoA semialdehyde dehydrogenase and oxepin-CoA hydrolase
    activator, site attaatgtttTCCGCAGTTGCTAtacagatcgc at -80.0 from the transcription start; confirmed evidence (a person inferred or reviewed a computer inference of sequence function based on similarity to a consensus sequence.; binding of purified proteins; site mutation; gene expression analysis). PMID 10766858
- ompR-envZ (promoter ompRp1, sigma70): ompR, DNA-binding transcriptional dual regulator OmpR; envZ, sensor histidine kinase EnvZ
    repressor, site acttaagctgCTGTTTAATATGCtttgtaacaa at 8.0 from the transcription start; confirmed evidence (binding of purified proteins; site mutation). PMID 1885551
    repressor, site atcatatcaaCAGAATCAATAATgtttcgccga at -37.0 from the transcription start; confirmed evidence (binding of purified proteins; site mutation). PMID 1885551
    repressor, site aggggcgtttTCATCTCGTTGATtccctttgtc at -102.0 from the transcription start; confirmed evidence (binding of purified proteins; site mutation). PMID 1885551
- fimAICDFGH (promoter fimAp, sigma70): fimA, type 1 fimbriae major subunit; fimR2, small regulatory RNA FimR2; fimI, putative fimbrial protein FimI; fimC, type 1 fimbriae periplasmic chaperone; fimD, type I fimbriae usher protein; fimF, type 1 fimbriae minor subunit FimF; fimG, type 1 fimbriae minor subunit FimG; fimH, type 1 fimbriae D-mannose specific adhesin
    activator, site aaaaagcatcTAACTGTTTGATAtgtaaattat at 77.0 from the transcription start; weak evidence (a person inferred or reviewed a computer inference of sequence function based on similarity to a consensus sequence.; gene expression analysis). PMID 10096084, 9157242, 2886490, 8898385
    activator, site aggtttgattTAACTTATTGATAataaagttaa at -52.0 from the transcription start; weak evidence (a person inferred or reviewed a computer inference of sequence function based on similarity to a consensus sequence.; gene expression analysis). PMID 10096084, 9157242, 2886490, 8898385
- rtcBA (promoter rtcBp, sigma54): rtcB, RNA-splicing ligase; rtcA, RNA 3'-terminal phosphate cyclase
    activator, site taatctttttTAAAACAATGAATtaaaaaatta at -62.0 from the transcription start; weak evidence (automated inference based on similarity to consensus sequences). PMID 9738023
    activator, site taaaacaatgAATTAAAAAATTAagctgcttat at -52.0 from the transcription start; weak evidence (automated inference based on similarity to consensus sequences). PMID 9738023
- rpoH (promoter rpoHp6, sigma54): rpoH, RNA polymerase sigma factor RpoH
    activator, site cgaagtttgaTATCAATGGCTTAtcattcgatg at -326.0 from the transcription start; strong evidence (binding of purified proteins; gene expression analysis). PMID 17185540
- focA-pflB (promoter focAp1, sigma70): focA, formate channel FocA; pflB, pyruvate formate-lyase
    activator, site atttttatttGGATAATCAAATAtttactccgt at -112.5 from the transcription start; confirmed evidence (a person inferred or reviewed a computer inference of sequence function based on similarity to a consensus sequence.; binding of cellular extracts; binding of purified proteins; site mutation; gene expression analysis). PMID 8376324
- micF (promoter micFp1, sigma70): micF, small regulatory RNA MicF
    repressor, site tcaaggttaaAATCAATAACTTAttcttaagta at -72.0 from the transcription start; confirmed evidence (binding of purified proteins; a person inferred or reviewed a computer inference of sequence function based on similarity to a consensus sequence.; binding of cellular extracts; gene expression analysis). PMID 2203749
- gltBDF (promoter gltBp, sigma70): gltB, glutamate synthase subunit GltB; gltD, glutamate synthase subunit GltD; gltF, periplasmic protein GltF
    activator, site ttttaatttcAGTCATTTAATAAagaattttgc at -85.0 from the transcription start; strong evidence (binding of purified proteins; gene expression analysis). PMID 11395454, 17233899
    activator, site tccattttaaTTTCAGTCATTTAataaagaatt at -89.0 from the transcription start; strong evidence (binding of purified proteins; gene expression analysis). PMID 11395454, 17233899
- osmE (promoter osmEp, sigma70): osmE, osmotically-inducible lipoprotein OsmE
    repressor, site caggcttatcTAACACGCTGATAaacaagagga at 4.5 from the transcription start; weak evidence (a person inferred or reviewed a computer inference of sequence function based on similarity to a consensus sequence.; gene expression analysis). PMID 7565114

Encoded by: ihfA, ihfB
Also called: IHF; integration host factor
Active forms: IHF
